Regulator: WT1
Type: protein
Organism: Homo sapiens
Identifier: P19544
Protein name: Wilms tumor protein

Targets:
1. WT1 up-regulates the activity of Urogenital_tract (phenotype) (indirect). PMID 10101119
2. WT1 down-regulates Proliferation (phenotype) (indirect). PMID 25601757
3. WT1 up-regulates SRY by binding. PMID 12970737
4. WT1 down-regulates RBM4 by binding. PMID 16934801
5. WT1 increases the expression of AREG by transcriptional regulation. PMID 10490105
6. WT1 increases the expression of DNMT3A by transcriptional regulation. PMID 23042785
7. WT1 increases the expression of NPHS1 by transcriptional regulation. PMID 15504938
8. WT1 increases the expression of PODXL by transcriptional regulation. PMID 11719225
9. WT1 increases the expression of SLC29A4 by transcriptional regulation. PMID 18523561
10. WT1 increases the expression of SOD1 by transcriptional regulation. PMID 9867871
11. WT1 represses the expression of PAX2 by transcriptional regulation. PMID 7720589
12. WT1 represses the expression of REN by transcriptional regulation. PMID 18496514